Equation: (5R)-5-hydroxy-L-lysine + GTP = (5R)-5-phosphooxy-L-lysine + GDP + H(+)
Participants:
- (5R)-5-hydroxy-L-lysine [erythro-5-hydroxy-L-lysinium(1+)]: CHEBI:58357; formula C6H15N2O3, charge 1; SMILES [NH3+]C[C@H](O)CC[C@H]([NH3+])C(=O)[O-]
- GTP [GTP(4−)]: CHEBI:37565; formula C10H12N5O14P3, charge -4; SMILES Nc1nc2c(ncn2[C@@H]2O[C@H](COP(=O)([O-])OP(=O)([O-])OP(=O)([O-])[O-])[C@@H](O)[C@H]2O)c(=O)[nH]1
- (5R)-5-phosphooxy-L-lysine [erythro-5-phosphonatoooxy-L-lysinium(1−)]: CHEBI:57882; formula C6H14N2O6P, charge -1; SMILES [NH3+]C[C@@H](CC[C@H]([NH3+])C(=O)[O-])OP(=O)([O-])[O-]
- GDP [GDP(3−)]: CHEBI:58189; formula C10H12N5O11P2, charge -3; SMILES Nc1nc2c(ncn2[C@@H]2O[C@H](COP(=O)([O-])OP(=O)([O-])[O-])[C@@H](O)[C@H]2O)c(=O)[nH]1
- H(+) [hydron]: CHEBI:15378; formula H, charge 1; SMILES [H+]
Reaction SMILES (left to right): [NH3+]C[C@H](O)CC[C@H]([NH3+])C(=O)[O-].NC1=NC2=C(N=CN2[C@@H]2O[C@H](COP(=O)([O-])OP(=O)([O-])OP(=O)([O-])[O-])[C@@H](O)[C@H]2O)C(=O)N1>>[NH3+]C[C@@H](CC[C@H]([NH3+])C(=O)[O-])OP(=O)([O-])[O-].NC1=NC2=C(N=CN2[C@@H]2O[C@H](COP(=O)([O-])OP(=O)([O-])[O-])[C@@H](O)[C@H]2O)C(=O)N1.[H+]
Status: approved, chemically balanced.

Enzymes curated in Swiss-Prot (5 proteins, 5 organisms):
- Homo sapiens (Human): HYKK (A2RU49; experimental; PMID:22241472)
- Bos taurus (Bovine): HYKK (A5PJU6)
- Danio rerio (Zebrafish) (Brachydanio rerio): hykk (A8WFT6)
- Mus musculus (Mouse): Hykk (Q5U5V2)
- Xenopus laevis (African clawed frog): hykk (Q6PB06)

Literature: PMID:22241472

Enzyme classification: EC 2.7.1.81, hydroxylysine kinase
Gene Ontology function: GO:0047992 hydroxylysine kinase activity
Cross-references: Reactome R-HSA-6788611.3; MetaCyc HYDROXYLYSINE-KINASE-RXN; KEGG R03378
Rhea entry RHEA:19049.
